Pathway figure: Proposed model for the role of the SACPATH in abiotic and biotic stress responses in plants
Paper: Lysine Catabolism Through the Saccharopine Pathway: Enzymes and Intermediates Involved in Plant Responses to Abiotic and Biotic Stress. Paulo Arruda, et al. Front Plant Sci. 2020;11:587. PMC7253579, F4

Caption: Proposed model for the role of the SACPATH in abiotic and biotic stress responses in plants. Upon abiotic stress (AbS, 1) such as that imposed by osmotic, salt, and drought, the cellular concentration of free lysine increase. As the lysine concentration increases, the transcripts encoding bifunctional LKR/SDH, monofunctional SDH, and AASADH accumulate, increasing the lysine-to-α-aminoadipate metabolic flux. In general, the expression of P5CS and P5CR is also upregulated under abiotic stress, and by the action of these two enzymes, glutamate is converted into proline (AbS, 2), and Δ1-piperidine 6-carboxylate is converted into pipecolate (AbS, 3). Proline and pipecolate are the two most effective osmolytes and help sustain cellular homeostasis under abiotic stress. The upregulation of AASADH helps metabolize aldehydes generated by stress conditions, including, for example, betaine aldehyde, whose conversion generates betaine, another important osmolyte (AbS, 4). Upon pathogen attack (BS, 5) lysine is also catabolized to pipecolate through the NHP pathway by the enzymes ALD1, which deaminates lysine to Dhp, and SARD4, which reduces Dhp to pipecolate. Dhp is then N-hydroxylated by FMO1 to generate NHP, the effector of SAR (BS, 6). In the proposed model, the pipecolate generated by the SACPATH could also serve as a substrate for FMO1 to produce NHP, therefore contributing to SAR.
